# Condensin I complex
Organism: Homo sapiens
Complex Portal accession: CPX-979
Assembly: Heteropentamer

Involved in chromosome condensation and segregation, both in meiosis and mitosis. Assembles in alternating pattern with Condensin II (CPX-985) complex along metaphase chromosomes with fully resolved sister chromatids. Also affects nuclear architecture and chromosome stability during interphase. Defects in Condensin complexes lead to anaphase bridges and apoptosis. In meiosis, only stably associates with chromosomes after anaphase I.

Properties: The structural subunits SMC2 and SMC4 are common to both Condensin complexes and interact with the chromosomes. They are long proteins containing a flexible hinge in their center that allows their N- and C- termini to interact and form a head domain. The hinge domains of both subunits interact constitutionally while the head domains interact in an ATP-dependent manner. The 3 regulatory subunits are specific to Condensin I and II and bind the SMC subunits at their head domains via the NCAPH or NCAPH2 subunits, respectively. This interaction is ATP-independent.

Gene Ontology: ATP binding (GO:0005524); ATPase activity (GO:0016887); condensed nuclear chromosome (GO:0000794); condensin complex (GO:0000796); positive regulation of chromosome segregation (GO:0051984); positive regulation of chromosome condensation (GO:1905821); positive regulation of chromosome separation (GO:1905820)

Components:
1. SMC2 (Structural maintenance of chromosomes protein 2, UniProt O95347), 1 copy
2. NCAPH (Condensin complex subunit 2, UniProt Q15003), 1 copy
3. NCAPD2 (Condensin complex subunit 1, UniProt Q15021), 1 copy
4. NCAPG (Condensin complex subunit 3, UniProt Q9BPX3), 1 copy
5. SMC4 (Structural maintenance of chromosomes protein 4, UniProt Q9NTJ3), 1 copy

Disease: Microcephaly [HP:0000252]: a genetic disorder characterized by a decreased size of the cranium.
Reactome: R-HSA-1638143, R-HSA-2520845, R-HSA-2529014
PDB structures: 4u4p
Evidence: biological system reconstruction evidence based on inference from background scientific knowledge used in manual assertion (ECO:0005547)
References: PMID 25474630, PMID 17268547, PMID 21795393, PMID 15823530